Organism: Pseudomonas aeruginosa (strain LESB58)

Member: Ethanolamine ammonia-lyase small subunit, gene eutC (PLES_09511), UniProt B7V7T3, EC 4.3.1.7
  ethanolamine = acetaldehyde + NH4(+) [RHEA:15313]
  Cofactors: adenosylcob(III)alamin
  Location: Bacterial microcompartment
  Function: Catalyzes the deamination of various vicinal amino-alcohols to oxo compounds. Allows this organism to utilize ethanolamine as the sole source of nitrogen and carbon in the presence of external vitamin B12.
  Evidence for the pathway: by sequence model

Pathway: ethanolamine degradation (amine and polyamine degradation) in Pseudomonas aeruginosa (strain LESB58).
